Reaction: 2 Peptides = WHWLQLKPGQPMY + H2O
Not balanced or not checked.

The same reaction in each source database:
- ModelSEED: H2O + alpha-Factor = 2 Peptides

Names: barrierpepsin; 3.4.23.35-RXN.c; Bar proteinase; barrier proteinase
EC numbers: 3.4.23.35 (barrierpepsin)
Source identifiers: ModelSEED rxn18135
MetaNetX MNXR174474
